# CHEBI:166824+CHEBI:53000+HLA-DQA2+HLA-DRB3
Organism: Homo sapiens
Identifier: complex of CHEBI:166824_CHEBI:53000_P01906_P79483

Regulation collected from pathway and interaction resources:
LAG3 (Lymphocyte activation gene 3 protein) inhibits CHEBI:166824+CHEBI:53000+HLA-DQA2+HLA-DRB3 [SIGNOR; PMID 35413245]